# References for The Dipeptidyl-aminopeptidase-like Protein 6 beta subunit of Kv4 channels (DPP6) Family (TC 8.A.51)

Cacace, R., B. Heeman, S. Van Mossevelde, A. De Roeck, J. Hoogmartens, P. De Rijk, H. Gossye, K. De Vos, W. De Coster, M. Strazisar, G. De Baets, J. Schymkowitz, F. Rousseau, N. Geerts, T. De Pooter, K. Peeters, A. Sieben, J.J. Martin, S. Engelborghs, E. Salmon, P. Santens, R. Vandenberghe, P. Cras, P. P De Deyn, J. C van Swieten, C. M van Duijn, J. van der Zee, K. Sleegers, C. Van Broeckhoven, and. (2019). Loss of DPP6 in neurodegenerative dementia: a genetic player in the dysfunction of neuronal excitability. Acta Neuropathol. [Epub: Ahead of Print]
Dougherty, K. and M. Covarrubias. (2006). A dipeptidyl aminopeptidase-like protein remodels gating charge dynamics in Kv4.2 channels. J Gen Physiol 128: 745-753.
Dougherty, K., L. Tu, C. Deutsch, and M. Covarrubias. (2009). The dipeptidyl-aminopeptidase-like protein 6 is an integral voltage sensor-interacting β-subunit of neuronal K(V)4.2 channels. Channels (Austin) 3: 122-128.
Fang, J. and Y. Wei. (2011). Expression, purification and characterization of the Escherichia coli integral membrane protein YajC. Protein Pept Lett 18: 601-608.
Gardel, C., K. Johnson, A. Jacq and J. Beckwith (1990). The secD locus of E. coli codes for two membrane proteins required for protein export. EMBO J. 9: 3209-3216.
Kuo, Y.L., J.K. Cheng, W.H. Hou, Y.C. Chang, P.H. Du, J.J. Jian, R.H. Rau, J.H. Yang, C.C. Lien, and M.L. Tsaur. (2017). K+ Channel Modulatory Subunits KChIP and DPP Participate in Kv4-Mediated Mechanical Pain Control. J. Neurosci. 37: 4391-4404.
Lin, L., R.S. Petralia, R. Lake, Y.X. Wang, and D.A. Hoffman. (2020). A novel structure associated with aging is augmented in the DPP6-KO mouse brain. Acta Neuropathol Commun 8: 197.
Maffie, J. and B. Rudy. (2008). Weighing the evidence for a ternary protein complex mediating A-type K+ currents in neurons. J. Physiol. 586: 5609-5623.
McNicholas, K., T. Chen, and C.A. Abbott. (2009). Dipeptidyl peptidase (DP) 6 and DP10: novel brain proteins implicated in human health and disease. Clin Chem Lab Med 47: 262-267.
Raghav, P.K., K. Kalyanaraman, and D. Kumar. (2021). Human cell receptors: potential drug targets to combat COVID-19. Amino Acids 53: 813-842.
Ren, X., Y. Hayashi, N. Yoshimura, and K. Takimoto. (2005). Transmembrane interaction mediates complex formation between peptidase homologues and Kv4 channels. Mol. Cell Neurosci 29: 320-332.
Reuter, K., R. Slany, F. Ullrich and H. Kersten (1991). Structure and organization of Escherichia coli genes involved in biosynthesis of the deazaguanine derivative queuine, a nutrient factor for eukaryotes. J. Bacteriol. 173: 2256-2264.
Törnroth-Horsefield, S., P. Gourdon, R. Horsefield, L. Brive, N. Yamamoto, H. Mori, A. Snijder, and R. Neutze. (2007). Crystal structure of AcrB in complex with a single transmembrane subunit reveals another twist. Structure. 15: 1663-1673.
Xiong, Y., D. Delic, S. Zeng, X. Chen, C. Chu, A.A. Hasan, B.K. Krämer, T. Klein, L. Yin, and B. Hocher. (2022). Regulation of SARS CoV-2 host factors in the kidney and heart in rats with 5/6 nephrectomy-effects of salt, ARB, DPP4 inhibitor and SGLT2 blocker. BMC Nephrol 23: 117.
Zagha, E., A. Ozaita, S.Y. Chang, M.S. Nadal, U. Lin, M.J. Saganich, T. McCormack, K.O. Akinsanya, S.Y. Qi, and B. Rudy. (2005). DPP10 modulates Kv4-mediated A-type potassium channels. J. Biol. Chem. 280: 18853-18861.